# PdxR regulon

Organism: Pasteurella multocida subsp. multocida str. Pm70
Source: RegPrecise 3
Regulator type: Transcription factor
Size: 2 genes in 1 operons
Method: comparative genomics reconstruction; positions are relative to the first gene's start codon

Regulated operons:
- pdxS-pdxT. Site: TCTGACCT-(16)-TTTGACAC-(8)-ATACCTAA at -108 (score 10.8). Genes: pdxS (PM1232): Pyridoxine biosynthesis glutamine amidotransferase, synthase subunit (EC 2.4.2.-); pdxT (PM1233): Pyridoxine biosynthesis glutamine amidotransferase, glutaminase subunit (EC 2.4.2.-).

Biological process: Pyridoxine biosynthesis
Effector: Pyridoxal-5-phosphate
Regulator family: GntR/MocR
Regulator locus tag: PM1231
Regulog: PdxR - Pasteurellales
